Chlormephos
KEGG compound C18686

Properties:
* Formula: C5H12ClO2PS2
* Exact mass: 233.9705
* Mol weight: 234.71

Classification:
* Pesticides > Pesticides > Insecticides > Organophosphorus insecticides

Cross-references:
* CAS: 24934-91-6
* PubChem: 124489360
